MNXR94684: (S)-Propane-1,2-diol transport via diffusion (extracellular to periplasm)

Reaction: (S)-propane-1,2-diol [side 1] = (S)-propane-1,2-diol [side 2]
Mass and charge balanced. Transport between compartments.
Compounds:
- (S)-propane-1,2-diol (MNXM1255; chebi:29002), C3H8O2, charge 0, SMILES C[C@H](O)CO

The same reaction in each source database:
- BiGG 12PPDStex ((S)-Propane-1,2-diol transport via diffusion (extracellular to periplasm)): (S)-Propane-1,2-diol [periplasm] = (S)-Propane-1,2-diol [extracellular]
- BiGG 12PPDStpp ((S)-Propane-1,2-diol facilitated transport (periplasm)): (S)-Propane-1,2-diol [cytosol] = (S)-Propane-1,2-diol [periplasm]
- BiGG 12PPDt (S-Propane-1,2-diol facilitated transport): (S)-Propane-1,2-diol [cytosol] = (S)-Propane-1,2-diol [extracellular]
- BiGG EX_12ppd__S_e ((S)-Propane-1,2-diol exchange): (S)-Propane-1,2-diol [model boundary] = (S)-Propane-1,2-diol [extracellular]
- VMH 12PPD_Stex: (S)-propane-1,2-diol [extracellular] => (S)-propane-1,2-diol [periplasm]
- VMH 12PPDt: (S)-propane-1,2-diol [extracellular] => (S)-propane-1,2-diol [cytosol]
- VMH 12PPDtpp: (S)-propane-1,2-diol [periplasm] => (S)-propane-1,2-diol [cytosol]
